Dafachronic acid biosynthesis: steps and enzymes across species

Class: Steroid hormone biosynthesis. Curated in 7 organisms.

Members:
- Cholesterol 7-desaturase nvd (EC 1.14.19.21), 5 proteins: cholesterol + NADPH + O2 + H(+) = 7-dehydrocholesterol + NADP(+) + 2 H2O; cholesterol + NADH + O2 + H(+) = 7-dehydrocholesterol + NAD(+) + 2 H2O
- Cholesterol 7-desaturase (EC 1.14.19.21), 1 protein: cholesterol + NADPH + O2 + H(+) = 7-dehydrocholesterol + NADP(+) + 2 H2O; cholesterol + NADH + O2 + H(+) = 7-dehydrocholesterol + NAD(+) + 2 H2O
- 3-ketosteroid oxygenase (EC 1.14.14.-), 1 protein: 5alpha-cholest-7-en-3-one + 3 reduced [NADPH--hemoprotein reductase] + 3 O2 = (25S)-Delta7-dafachronate + 3 oxidized [NADPH--hemoprotein reductase] + 4 H2O + 4 H(+); cholest-4-en-3-one + 3 reduced [NADPH--hemoprotein reductase] + 3 O2 = (25S)-3-oxocholest-4-en-26-oate + 3 oxidized [NADPH--hemoprotein reductase] + 4 H2O + 4 H(+)
- 3beta-hydroxysteroid dehydrogenase dhs-16 (EC 1.1.1.-), 1 protein: lathosterol + NAD(+) = 5alpha-cholest-7-en-3-one + NADH + H(+)
- 3beta-hydroxysteroid dehydrogenase/Delta(5)-Delta(4) isomerase 1 (EC 1.1.1.145, 5.3.3.1), 1 protein: a 3beta-hydroxy-Delta(5)-steroid + NAD(+) = a 3-oxo-Delta(5)-steroid + NADH + H(+); cholesterol + NAD(+) = cholest-5-en-3-one + NADH + H(+); a 3-oxo-Delta(5)-steroid = a 3-oxo-Delta(4)-steroid; cholest-5-en-3-one = cholest-4-en-3-one
- Sterol 4-C-methyltransferase strm-1 (EC 2.1.1.-), 1 protein: 5alpha-cholest-7-en-3-one + S-adenosyl-L-methionine = 4alpha-methyl-5alpha-cholest-7-en-3-one + S-adenosyl-L-homocysteine + H(+)
- Cholesterol 7-desaturase nvd 1 (EC 1.14.19.21), 1 protein: cholesterol + NADPH + O2 + H(+) = 7-dehydrocholesterol + NADP(+) + 2 H2O; cholesterol + NADH + O2 + H(+) = 7-dehydrocholesterol + NAD(+) + 2 H2O
- Cholesterol 7-desaturase nvd 2 (EC 1.14.19.21), 1 protein: cholesterol + NADPH + O2 + H(+) = 7-dehydrocholesterol + NADP(+) + 2 H2O; cholesterol + NADH + O2 + H(+) = 7-dehydrocholesterol + NAD(+) + 2 H2O
